# Condition, Preneoplastic
Organism: Homo sapiens
Source: DisGeNet, disease

Members (86):
ABL1, ACTC1, ACY1, AKT1, ALDH2, ALDH4A1, ANXA4, AOPEP, ARG1, ATP5F1B, BCAT2, CAT, CCDC134, CCND1, CDH1, CDKN2A, CEBPA, CFL1, CHN2, CISH, COG4, COL23A1, CPS1, DDX54, DPP10, EFNB2, EGF, EIF4EBP1, ERGIC3, EXOSC2, FOXM1, FTH1, GJB1, GSTA4, GSTO1, GSTP1, HADH, HIGD2A, HRAS, IFT88, IGF2, IGFBP1, IL6, IRS1, KRT8, MAGED4, MAP2K7, MAPK8, MAPK9, MDM2
MGMT, MPO, MUC1, NOP16, NR1I3, PBLD, PEBP1, PHB1, PIM1, PRICKLE2, PRKAA1, PRKG1, PSCA, PSD2, PTGS2, SERPINB3, SIRPA, SIX3, SLC52A3, SOCS4, SOD2, STAT3, STAT5A, TMEM132D, TNK2, TPM4, TRIO, TRIT1, TSC2, TTLL9, UQCR11, VEGFA, WSCD1, YIF1A, ZBTB20, ZBTB8OS